PFKM (Homo sapiens): relations recorded in Comparative Toxicogenomics Database
Pathway Commons computed the links between genes from records about chemicals. Many just mean that two genes share a chemical or a treatment in the cited papers.

PFKM has its expression controlled by FGF2 [PMID 37664457]; PPARA [PMID 19710929]; SLC2A4 [PMID 34904774].
PFKM is affected by 2,2',4,4'-Tetrabromodiphenyl ether [PMID 31675489]; 2,3,7,8-tetrachlorodibenzodioxine [PMID 23152189]; 2,4,6-tribromophenol [PMID 31675489]; 2,4-dibromophenyl 2,4,6-tribromophenyl ether [PMID 31675489]; 7,12-dimethyltetraphene [PMID 19502547]; ADP [PMID 23454376]; ATP [PMID 23454376]; Bardoxolone methyl [PMID 35929395]; Bisphenol B [PMID 34186270]; CGP 52608 [PMID 28238834]; CH-223191 [PMID 23152189]; FR900359 [PMID 37730182]; N(alpha)-methyl-L-tryptophan [PMID 31054353]; Resveratrol [PMID 23454376]; acrolein [PMID 32699268, 32845096]; aflatoxin B1 [PMID 22100608, 27153756]; alpha-naphthoflavone [PMID 23152189]; alpha-pinene [PMID 32699268]; benzo[a]pyrene [PMID 22228805, 27901495, 32234424]; beta-D-fructofuranose 2,6-bisphosphate [PMID 23454376]; bisphenol A [PMID 18180321, 29275510, 31675489, 34186270, 37567409]; caffeine [PMID 25486098]; carmustine [PMID 15980968]; citric acid [PMID 23454376]; clotrimazole [PMID 25863232].
PFKM is affected by coumarin 460 [PMID 19502547]; decabromodiphenyl ether [PMID 31675489]; dinophysistoxin 1 [PMID 28939011]; doxorubicin [PMID 29803840]; gallic acid [PMID 34408198]; glutathione [PMID 34904774]; imatinib methanesulfonate [PMID 25863232]; ivermectin [PMID 32959892, 34904774]; lead(0) [PMID 19921347]; methyl methanesulfonate [PMID 23649840]; niclosamide [PMID 22576131]; ozone [PMID 32699268, 32845096]; paracetamol [PMID 22230336, 29067470]; pirinixic acid [PMID 19710929]; sunitinib [PMID 31533062]; valproic acid [PMID 23179753, 24935251, 25979313, 28001369, 29154799]; volatile organic compound [PMID 32699268]; zinc sulfate [PMID 12756304].
PFKM is in a complex with RORA.